pyridoxine 5-phosphate
Sus scrofa, Comparative Toxicogenomics Database, MeSH C024593

Effects on cell and tissue processes:
- [deoxynivalenol affects regulation of metabolic process] which results in decreased abundance of pyridoxine 5-phosphate, in Serum (PMID 35307453)
